Organism: Dehalococcoides mccartyi (strain ATCC BAA-2100 / JCM 16839 / KCTC 5957 / BAV1)

Sub-pathway: chorismate from D-erythrose 4-phosphate and phosphoenolpyruvate
Step 2 of 7: 3-dehydroquinate synthase, gene aroB (DehaBAV1_0444), UniProt A5FRZ7, EC 4.2.3.4
  7-phospho-2-dehydro-3-deoxy-D-arabino-heptonate = 3-dehydroquinate + phosphate [RHEA:21968]
  Cofactors: Co(2+), Zn(2+), NAD(+)
  Location: Cytoplasm
  Function: Catalyzes the conversion of 3-deoxy-D-arabino-heptulosonate 7-phosphate (DAHP) to dehydroquinate (DHQ).
  Evidence for the pathway: by sequence model
Step 3 of 7: 3-dehydroquinate dehydratase, gene aroD (DehaBAV1_0443), UniProt A5FRZ6, EC 4.2.1.10
  3-dehydroquinate = 3-dehydroshikimate + H2O [RHEA:21096]
  Evidence for the pathway: by sequence model
Step 4 of 7: Shikimate dehydrogenase (NADP(+)), gene aroE (DehaBAV1_0442), UniProt A5FRZ5, EC 1.1.1.25
  shikimate + NADP(+) = 3-dehydroshikimate + NADPH + H(+) [RHEA:17737]
  Function: Involved in the biosynthesis of the chorismate, which leads to the biosynthesis of aromatic amino acids. Catalyzes the reversible NADPH linked reduction of 3-dehydroshikimate (DHSA) to yield shikimate (SA).
  Evidence for the pathway: by sequence model
Step 5 of 7: Shikimate kinase, gene aroK (DehaBAV1_0441), UniProt A5FRZ4, EC 2.7.1.71
  shikimate + ATP = 3-phosphoshikimate + ADP + H(+) [RHEA:13121]
  Cofactors: Mg(2+)
  Location: Cytoplasm
  Function: Catalyzes the specific phosphorylation of the 3-hydroxyl group of shikimic acid using ATP as a cosubstrate.
  Evidence for the pathway: by sequence model
Step 6 of 7: 3-phosphoshikimate 1-carboxyvinyltransferase, gene aroA (DehaBAV1_0440), UniProt A5FRZ3, EC 2.5.1.19
  3-phosphoshikimate + phosphoenolpyruvate => 5-O-(1-carboxyvinyl)-3-phosphoshikimate + phosphate [RHEA:21256]
  Location: Cytoplasm
  Evidence for the pathway: by sequence model
Step 7 of 7: Chorismate synthase, gene aroC (DehaBAV1_0439), UniProt A5FS06, EC 4.2.3.5
  5-O-(1-carboxyvinyl)-3-phosphoshikimate = chorismate + phosphate [RHEA:21020]
  Cofactors: FMNH2
  Function: Catalyzes the anti-1,4-elimination of the C-3 phosphate and the C-6 proR hydrogen from 5-enolpyruvylshikimate-3-phosphate (EPSP) to yield chorismate, which is the branch point compound that serves as the starting substrate for the three terminal pathways of aromatic amino acid biosynthesis. This reaction introduces a second double bond into the aromatic ring system.
  Evidence for the pathway: by sequence model

Pathway: chorismate biosynthesis (metabolic intermediate biosynthesis) in Dehalococcoides mccartyi (strain ATCC BAA-2100 / JCM 16839 / KCTC 5957 / BAV1).
